Strategies to mitigate DSC aging
Decoding Dental Stem Cell Aging: Mechanisms, Therapeutic Strategies, and Beyond. Xinyuan Zhao, et al. Adv Sci (Weinh). 2025 Nov;12(44). PMC12667496, F5

Strategies to mitigate DSC aging. A) Under ambient O2, DPSCs undergo oxidative stress and senescence via p16, whereas physiological O2 preserves stemness by upregulating OSKM and BMI‐1. In 3D culture, SCAPs maintain mitochondrial homeostasis and delay senescence via UQCRC2 regulation. B) Stable 14‐3‐3σ downregulation immortalizes hGKSCs, enhancing proliferation and telomere activity, supporting regenerative dental applications. C) Melatonin inhibits MMP3, preventing DPSC senescence via IL6‐JAK‐STAT3, TNF‐α‐NF‐κB, and PI3K‐AKT‐mTOR pathways. It also reduces ROS in PDLSCs, promoting YAP expression. Metformin suppresses miR‐34a‐3p, upregulates CAB39, and activates AMPK/mTOR, reducing senescence markers. PTN protects DPSCs from senescence via p38 MAPK, enhancing telomere activity and osteogenic/dentinogenic differentiation

Candidate Homo sapiens genes, from OCR of the figure and alias matching: BMI1, SCAP, STAT3, MTOR, CAB39, TERT
